Caption: Mechanisms of coagulopathy in APL. (A) Physiologic mechanisms of coagulation and anticoagulation. Tissue factor (TF) released by trauma to the vascular wall activates factor VII. Small amounts of activated factor VII (VIIa) activates factor X which in turn activates factor V. Activated factor X (Xa) together with activated factor V (Va) cleaves and activates prothrombin to thrombin (IIa). Only small amounts of thrombin are generally produced via this mechanism. These levels are insufficient to form a robust fibrin clot but can activate platelets, factor VIII, factor X, and factor V resulting in generation of clinically significant amounts of IIa on the surface of activated platelets. High levels of IIa are now sufficient to cleave fibrinogen to fibrin and thus, stabilize the clot. During normal hemostasis, clot formation is restricted to the place of endothelial damage via: (i) mechanisms dependent on endothelial cell expression of thrombomodulin (Th - binds and inactivates IIa) and endothelial protein C receptor (EPCR – binds and activates protein C, which together with protein S inactivates IIa, Va, and VIIIa); (ii) antithrombin III (ATIII – binds and inactivates IIa) and (iii) fibrinolysis pathway that results in generation of plasmin from plasminogen. tPA, tissue plasminogen activator; uPA, urine plasminogen activator; PAI, plasminogen activator inhibitor; TAFI, thrombin activatable fibrinolysis inhibitor. (B) Mechanisms by which the coagulation pathways are dysregulated in patients with APL. Malignant promyelocytes produce excessive amounts of TF, cytokines (i.e., IL1β, TNFα) and cancer procoagulant leading to unrestricted generation of massive amounts of IIa and consumptive coagulopathy. In addition, APL promyeloblasts express high levels of Annexin II, a receptor and activator of tPA/uPA resulting in uncontrolled generation of plasmin and hyperfibrinolysis. (C) Mechanistic impact of therapeutic interventions routinely used in APL. Standard of care recommendations are depicted with red highlighting, text and bars (platelets, fibrinogen, or fresh frozen plasma and ATRA). Of note, ATRA can rapidly (within minutes) decrease expression of Annexin II and thus, ameliorate hyperfibrinolysis. In yellow boxes are proposed interventions that are not currently recommended as routine but that may positively influence the coagulopathy of some patients with APL. Green bars depict suggested mechanisms of action of these proposed interventions. Recombinant VIIa has been used in patients with life threatening intracranial bleeding; low dose heparin not only decreases consumption of coagulation factors by blocking IIa but also alleviates endothelial damage; fibrinolysis inhibitors (tranexamic acid and ε-aminocaproic acid) can mitigate hyperfibrinolysis and excessive fibrinogen consumption. Most exciting is the potential use of recombinant human thrombomodulin (rhTh) to not only balance IIa activity but also palliate some of the cytokine dependent endothelial damage. While these interventions may have a role to play in management of coagulopathy in APL, further clinical trial data are needed before making firm recommendations.
Paper: Coagulopathy in Acute Promyelocytic Leukemia: Can We Go Beyond Supportive Care?. Bryan C. Hambley, et al. Front Med (Lausanne). 2021;8:722614. PMC8415964, F1
Pathway figure: Coagulopathy in Acute Promyelocytic Leukemia: Can We Go Beyond Supportive Care?
